Pathway: alpha-ribazole biosynthesis
Organism: Yersinia enterocolitica serotype O:8 / biotype 1B (strain NCTC 13174 / 8081)

Class: Nucleoside biosynthesis

Sub-pathway: alpha-ribazole from 5,6-dimethylbenzimidazole
Step 1 of 2: Nicotinate-nucleotide--dimethylbenzimidazole phosphoribosyltransferase, gene cobT (YE2707), UniProt A1JTP8, EC 2.4.2.21
  5,6-dimethylbenzimidazole + nicotinate beta-D-ribonucleotide = alpha-ribazole 5'-phosphate + nicotinate + H(+) [RHEA:11196]
  Function: Catalyzes the synthesis of alpha-ribazole-5'-phosphate from nicotinate mononucleotide (NAMN) and 5,6-dimethylbenzimidazole (DMB).
  Evidence for the pathway: by sequence model
